ammonia oxidation IV (autotrophic ammonia oxidizers) (MetaCyc pathway; reactions matched in BKMS-react)

- no enzyme assigned: reduced cytochrome c554 + oxidized cytochrome cm552 = oxidized cytochrome c554 + reduced cytochrome cm552
   note: natural substrates, generic, protein
   ids: MetaCyc RXN-13572
- no enzyme assigned: oxidized cytochrome cm552 + ubiquinol = reduced cytochrome cm552 + ubiquinone + H+
   note: natural substrates, generic, protein
   ids: MetaCyc RXN-21454
Gene names in square brackets are Swiss-Prot proteins with that EC number.